Text mining of the figure suggests these Homo sapiens genes: HES5, HES1, PAX6, ATOH7, SOX11, SOX4, EYA2, POU4F2, ISL1, TLE1, ONECUT1, EBF3

Caption: Diagram depicts a model in which Eya2 and Ebf3 are positioned in the gene regulatory pathway for the development of RGCs. In this model, Eya2 acts to specify competent Atoh7-expressing RPCs to a RGC fate while Ebf3 acts at late stages of RGC differentiation.
Paper: Transcriptome of Atoh7 retinal progenitor cells identifies new Atoh7-dependent regulatory genes for retinal ganglion cell formation. Zhiguang Gao, et al. Dev Neurobiol. ;74(11):1123-1140. PMC4183711, Fig. 8
Pathway figure: Diagram depicts a model in which Eya2 and Ebf3 are positioned in the gene regulatory pathway for the development of RGCs
